Organism: Corynebacterium amycolatum SK46
Source: RegPrecise 3
Regulator type: RNA regulatory element
Size: 1 genes in 1 operons
Method: comparative genomics reconstruction; positions are relative to the first gene's start codon

Regulated operons:
Operon ileS
  Element: AATACGCGCAATGAG... at -268 (score 32.3)
  ileS (CORAM0001_1097): Isoleucyl-tRNA synthetase (EC 6.1.1.5)

Regulon: T-box(Ile) regulon
Biological process: Amino acid metabolism
Effector: Ile-tRNA
Regulator family: RF00230
Regulog: T-box(Ile) - Corynebacteriaceae
